Reaction: 2-Hydroxy-3-keto-5-methylthiopentenyl-1-phosphate = 5-methylsulfanyl-2,3-dioxopentyl phosphate
Mass and charge balanced.

The same reaction in each source database:
- ModelSEED: 2,3-diketo5-methylthio-1-phosphopentane = 2-Hydroxy-3-keto-5-methylthiopentenyl-1-phosphate

Names: 2,3-diketo-5-methylthiopentyl-1-phosphate keto---enol-isomerase; 2,3-diketo-5-methylthiopentyl-1-phosphate enolase; R07393; acireductone synthase
EC numbers: 3.1.3.77 (acireductone synthase); 5.3.2.5 (2,3-diketo-5-methylthiopentyl-1-phosphate enolase)
Source identifiers: ModelSEED rxn05105
MetaNetX MNXR198124
